Glycerol degradation via glycerol kinase pathway in Bdellovibrio bacteriovorus (strain ATCC 15356 / DSM 50701 / NCIMB 9529 / HD100)

Class: Polyol metabolism

Sub-pathway: sn-glycerol 3-phosphate from glycerol
Step 1 of 1: Glycerol kinase, gene glpK (Bd2718), UniProt Q6MJQ2, EC 2.7.1.30
  glycerol + ATP = sn-glycerol 3-phosphate + ADP + H(+) [RHEA:21644]
  Regulation: Inhibited by fructose 1,6-bisphosphate (FBP).
  Evidence for the pathway: by sequence model
